(CHRNA6:CHRNB2)2:CHRNB3 nAChR activated by nicotine. (Human)
GO-CAM causal activity model. Organism: Homo sapiens.
Gene products: CHRNA6, CHRNB2, CHRNB3

Activities:
1. acetylcholine-gated monoatomic cation-selective channel activity, enabled by acetylcholine-gated channel complex (made of CHRNA6, CHRNB2, CHRNB3) [PMID 16835356]
   cation (located in extracellular region) => cation (located in cytoplasm) [PMID 16835356]
   occurs in: synapse [PMID 16835356]
   part of: acetylcholine receptor signaling pathway [PMID 16835356]
   small-molecule activator (+): nicotine